Organism: Bos taurus
Type: enzyme
EC: 1.14.16.1
General function: Amino acid transport and metabolism
Specific function: Catalyzes the hydroxylation of L-phenylalanine to L-tyrosine.

Pathways:
Acetoacetate and fumarate from L-phenylalanine: step 1/6; Amino-acid degradation; L-phenylalanine degradation

Associated metabolites:
Tetrahydrobiopterin; L-Tyrosine; L-Phenylalanine; Iron; 4a-Hydroxytetrahydrobiopterin

Protein: Phenylalanine-4-hydroxylase (gene PAH, UniProt Q2KIH7, BMDBP00389)